KLK13: innate immunity interactions
Curated in InnateDB. Organism: Homo sapiens.

- KLK13 interacts with SPINK5 (physical association). protein array, PMID 22588119